Reaction: melibiose + H2O = D-galactose + beta-D-glucose
Mass and charge balanced.

The same reaction in each source database:
- ModelSEED: H2O + Melibiose = Galactose + beta-D-Glucose

Names: melibiose galactohydrolase (glc-B); R_MGHB

Source identifiers: ModelSEED rxn34776
MetaNetX MNXR180704
